nitr9 (ZFIN:ZDB-GENE-041001-6)
GO-CAM causal activity model. Organism: Danio rerio.

Annotated activities:
- nitr9 acts causally upstream of or within phosphatidylinositol 3-kinase/protein kinase B signal transduction [PMID 17891481]
- nitr9 acts causally upstream of or within response to bacterium [PMID 17804254]
- nitr9 has protein binding [PMID 17891481]
Other statements:
- nitr9 (located in membrane) [PMID 17891481]